Reaction: (R)-lactate (MNXM1371362) + 2 Ferricytochrome c-553 (MNXM731979) = pyruvate (MNXM23) + 2 Ferrocytochrome c-553 (MNXM731980)
Not balanced or not checked.
Compounds:
- (R)-lactate (MNXM1371362; chebi:16004), C3H5O3, charge -1, SMILES C[C@@H](O)C(=O)[O-]
- Ferricytochrome c-553 (MNXM731979; keggC:C01070)
- pyruvate (MNXM23; chebi:15361), C3H3O3, charge -1, SMILES CC(=O)C(=O)[O-]
- Ferrocytochrome c-553 (MNXM731980; keggC:C01071)

The same reaction in each source database:
- KEGG: (R)-Lactate + 2 Ferricytochrome c-553 <=> Pyruvate + 2 Ferrocytochrome c-553 + 2 H+

Names: (R)-lactate:ferricytochrome-c-553 2-oxidoreductase; D-lactate dehydrogenase (cytochrome c-553)
EC numbers: 1.1.2.5 (D-lactate dehydrogenase (cytochrome c-553))
Source identifiers: KEGG R00198
MetaNetX MNXR151785
